Caption: Tetramethylpyrazine (TMP) biosynthetic pathway and other overflow metabolism pathways in B. lincheniformis BL1. AlsS, ALDC, and bdhA encode acetolactate synthase, acetolactate decarboxylase, and 2,3-butanediol (2,3-BD) dehydrogenase, respectively. PPP, pentose phosphate pathway; TCA, tricarboxylic acid cycle; NOD, Oxidative decarboxylation of non-enzymatic catalysis.
Paper: Enhanced Production of Tetramethylpyrazine in Bacillus licheniformis BL1 through aldC Over-expression and acetaldehyde Supplementation. Wu Meng, et al. Sci Rep. 2020;10:3544. PMC7044174, F2
Pathway figure: Tetramethylpyrazine (TMP) biosynthetic pathway and other overflow metabolism pathways in B
